Caption: Metabolic pathway of ketamine enantiomers. (S)-ketamine and (R)-ketamine are a pair of stereoisomers. In vivo, (S)-ketamine and (R)-ketamine is initially demethylated to (S)-norketamine or (R)-norketamine. (S)-norketamine or (R)-norketamine is further metabolized to (S)-DHNK or (R)-DHNK. (S)-norketamine or (R)-norketamine can also be hydroxylated into (2S,6S)-HNK or (2R,6R)-HNK, respectively. Recently, ketamine and several of its metabolites with potential antidepressant-like effects have intrigued enthusiastic investigations at preclinical and clinical levels. Abbreviations: (2R,6R)-HK, (2R,6R)-hydroxyketamine; (2S,6S)-HK, (2S,6S)-hydroxyketamine; (2R,6R)-HNK, (2R,6R)-hydroxynorketamine; (2S,6S)-HNK, (2S,6S)-hydroxynorketamine; (R)-DHNK, (R)-dehydronorketamine; (S)-DHNK, (S)-dehydronorketamine.
Paper: Uncovering the Underlying Mechanisms of Ketamine as a Novel Antidepressant. Songbai Xu, et al. Front Pharmacol. 2021;12:740996. PMC9301111, F1
Pathway figure: Uncovering the Underlying Mechanisms of Ketamine as a Novel Antidepressant
